EC 4.2.3.131: miltiradiene synthase (BRENDA)
Reaction: (+)-copalyl diphosphate = miltiradiene + diphosphate
Class: Lyases > Carbon-oxygen lyases > Acting on phosphates
Synonyms: kaurene synthase-like, kaurene synthase-like 1, kaurene synthase-like 2, KSL, KSL1, KSL2, SmiKSL, SmMDS
MetaCyc pathways: carnosate bioynthesis; labdane-type diterpenes biosynthesis

Protein:
- Salvia miltiorrhiza [Zhou 2012, Sugai 2011, Gao 2009, Dai 2012]
- A0A0C5QH30 (genotypes France, Vrysses, and Kavoussi); Salvia fruticosa [Bozic 2015]
- A0A1C7AAM8; Tripterygium wilfordii [Hansen 2017, Su 2018]
- KSL1 (A0A1W6QDI7); Isodon rubescens [Pelot 2017]
- KSL2 (W8QEG7), KSL1 (W8QMF8); Salvia rosmarinus [Brueckner 2014a, Brueckner 2014b]

Natural substrates and products:
- miltiradiene spontaneously forms abietatriene; Tripterygium wilfordii [Su 2018]
- substrate specificity analysis, rosemary RoKSL1/2 are functional enzymes able to convert either 8-OH-CDP or CDP into manoyl oxide or miltiradiene, respectively, and that they likely function in planta as miltiradiene synthases; Salvia rosmarinus [Brueckner 2014b]
- (+)-copalyl diphosphate -> miltiradiene + diphosphate; Isodon rubescens, Tripterygium wilfordii, Salvia fruticosa [Pelot 2017, Hansen 2017, Su 2018, Bozic 2015]
- geranylgeranyl diphosphate <=> (+)-copalyl diphosphate; Salvia rosmarinus [Brueckner 2014b]

Substrates and products:
- GC-MS analysis of TwTPS27 assay product; Tripterygium wilfordii [Hansen 2017]
- MDS is a bifunctional miltiradiene synthase catalyzing the cyclization reaction of geranylgeranyl diphosphate via (+)-copalyl diphosphate to afford miltiradiene as a final product; Salvia miltiorrhiza [Sugai 2011]
- synthesis of miltiradiene through the enzyme is confirmed by 1D and 2D NMR analyses, GC-MS analysis, overview; Salvia fruticosa [Bozic 2015]
- (+)-copalyl diphosphate -> miltiradiene + diphosphate; Salvia miltiorrhiza, Salvia rosmarinus [Zhou 2012, Sugai 2011, Brueckner 2014b]
- (+)-copalyl diphosphate -> miltiradiene + diphosphate (product: products are abietatriene and miltiradiene, ratio of miltiradiene to abietatriene is 100:30. Miltiradiene spontaneously reacts to abietatriene); Salvia rosmarinus [Brueckner 2014a]
- (+)-copalyl diphosphate -> miltiradiene + diphosphate (product: the enzyme is quite specific in its production of miltiradiene with more than 95% of the total product output); Salvia miltiorrhiza [Gao 2009]
- 8-hydroxy-(+)-copalyl diphosphate -> manoyl oxide + diphosphate; Salvia rosmarinus [Brueckner 2014b]

Metals and ions:
- Mg2+ (required); Isodon rubescens, Salvia fruticosa [Pelot 2017, Bozic 2015]

Function:
- evolution (TwTPS27 belongs to the terpene synthase super family, subfamily TPS-b, additional diTPS detected in clade TPS-b detected in Tripterygium wilfordii roots by transcriptome analysis, overview); Tripterygium wilfordii [Hansen 2017]
- evolution (the enzyme TwTPS27v2 belongs to the terpene synthases superfamily and the TPS-b subfamily); Tripterygium wilfordii [Su 2018]
- malfunction (RNA interference targeting either both of the copalyl diphosphate synthases, TwTPS7v2 and TwTPS9v2, or the subsequently acting miltiradiene synthase, TwTPS27v2, leads to decreased production of triptolide); Tripterygium wilfordii [Su 2018]
- metabolism (miltiradiene is the relevant precursor in the biosynthesis of tripolide. Triptolide production is induced by methyl jasmonate. ENzyme TwTPS7v2, TwTPS9v2 and TwTPS27v2 are involved in triptolide biosynthesis); Tripterygium wilfordii [Su 2018]
- metabolism (miltiradiene synthase TwTPS27 couples with copalyl diphosphate synthase TwTPS9 converting normal copalyl diphosphate to miltiradiene, GC-MS analysis of TwTPS9/CPS and TwTPS27 assay products. Detection of several simple abietane-type diterpenes and triptolide in the root, specific targeting of the transcriptome of the root for discovery of additional candidate TPSs with a characteristic DxDD motif and involved in the biosynthesis of diterpenoids in Tripterygium wilfordii, overview); Tripterygium wilfordii [Hansen 2017]
- metabolism (several stereoisomers of copalyl diphosphate (CDP) are found, among which the most common is ent-CDP, the precursor of gibberellins. Other isomers are syn-CDP and normal-CDP, the latter being utilized for the biosynthesis of diterpene resin acids in Gymnosperms and abietane-type tanshinones in Salvia miltiorrhiza. The second step of the cyclization is initiated through the formation of a carbocation upon ionization of the diphosphate linkage of CDP. This is catalyzed by class I terpene synthases which can transform CDP into a variety of polycyclic diterpenoids. By analogy to other labdane-type diterpenoids, the biosynthesis of the diterpene precursor of the carnosic acid pathway in rosemary proceeds in two sequential steps catalyzed by two distinct enzymes. The first is a class II TPS enzyme, CPS1, EC 5.5.1.12, that yields normal CDP, which then is converted by a KSL enzyme to yield an abietane diterpene, miltiradiene. Miltiradiene synthase appears in two isoforms, RoKSL1 and RoKSL2, in Rosmarinus officinalis. Hypothetical biosynthetic pathway of carnosic acid and carnosol produced in Rosmarinus officinalis, overview); Salvia rosmarinus [Brueckner 2014b]
- metabolism (the enzyme is involved in tanshinone biosynthesis); Salvia miltiorrhiza [Gao 2009]
- physiological function (Nicotiana benthamiana transient expression of copalyl diphosphate synthase CPS1 with isoform KSL1 results in the production of miltiradiene plus about 25% abietatriene); Salvia rosmarinus [Brueckner 2014a]
- physiological function (enzyme SfKSL is responsible for the formation of the carnosic acid precursor miltiradiene); Salvia fruticosa [Bozic 2015]
- physiological function (miltiradiene is the relevant precursor in the biosynthesis of tripolide. Triptolide and celastrol are the main active diterpenoid and triterpenoid ingredients, respectively, that exhibit impressive and effective anti-inflammatory, immunosuppressive and anti-tumor activities and make Tripterygium wilfordii a medicinal plant); Tripterygium wilfordii [Su 2018]
- physiological function (miltiradiene synthase TwTPS27 couples with copalyl diphosphate synthase TwTPS9 converting normal copalyl diphosphate to miltiradiene); Tripterygium wilfordii [Hansen 2017]

Localisation:
- chloroplast; Tripterygium wilfordii [Su 2018]
- plastid; Tripterygium wilfordii [Hansen 2017]

Source tissue:
- quantitative RT-PCR expression analysis on whole leaves shows that RoKSL2 and RoKSL1 are preferentially expressed in young leaves, with RoKSL1 being much less expressed than RoKSL2. Direct comparison of the expression levels between RoKSL1 and RoKSL2 in isolated trichomes and in the remaining leaves indicates that RoKSL1 is not specific to the trichomes and significantly less expressed than RoKSL2 (RoKSL1 transcript level about 1% of expression of RoKSL2); Salvia rosmarinus [Brueckner 2014b]
- real-time PCR analysis demonstrates higher expression level of SfKSL in isolated trichomes than in leaves without trichomes; Salvia fruticosa [Bozic 2015]
- cell suspension culture; Tripterygium wilfordii [Su 2018]
- leaf; Tripterygium wilfordii [Hansen 2017]
- leaf (elevated expression in trichome of young leaf. Isoform KSL1 transcript level is less than 1% of expression of isoform KSL2); Salvia rosmarinus [Brueckner 2014a]
- leaf (high expression levels of TPS4 in leaves); Isodon rubescens [Pelot 2017]
- leaf (transcriptome analysis); Tripterygium wilfordii [Su 2018]
- leaf (young and old); Salvia rosmarinus [Brueckner 2014b]
- leaf (young leaves show higher accumulation of SfKSL transcripts, when compared to the fully expanded leaves, consistent with the trichome and developmental regulation of carnosic acid build-up); Salvia fruticosa [Bozic 2015]
- root (transcriptome analysis); Tripterygium wilfordii [Hansen 2017]
- trichome (glandular); Salvia rosmarinus [Brueckner 2014b]
- trichome (glandular, transcriptome analysis, overview); Salvia fruticosa [Bozic 2015]
- trichome (glandular, very limited expression level); Salvia rosmarinus [Brueckner 2014b]

Variants:
- RNAi targeting of TwTPS27v2 is carried out reduces the transcript level of TwTPS27v2 to about 30%, with no reduction in the levels of the related TPS-b subfamily members TwTPS22v2, TwTPS23v2, TwTPS32 and TwTPS33, triptolide accumulation is decreased by about 40%; Tripterygium wilfordii [Su 2018]
- D391G/D392G (the mutant converts only (+)-copalyl diphosphate but not ent- or syn-copalyl diphosphate); Salvia miltiorrhiza [Sugai 2011]
- D611G/D612G (the mutant converts geranylgeranyl diphosphate to ent-copalyl diphosphate); Salvia miltiorrhiza [Sugai 2011]

pH optimum:
- 7 (assay at); Salvia fruticosa [Bozic 2015]
- 7.2 (assay at); Tripterygium wilfordii [Su 2018]

Temperature optimum:
- 25 °C (assay at); Tripterygium wilfordii [Su 2018]
- 37 °C (assay at); Salvia fruticosa [Bozic 2015]

Cloning:
- cloning of full-length cDNA, DNA and amino acid sequence determination and analysis, sequence comparisons and phylogenetic analysis, recombinant transient Agrobacterium tumefaciens-mediated coexpression of Isodon rubescens gene TPS4, encoding miltiradiene synthase, with Isodon rubescens gene TPS3, encoding (+)-copalyl diphosphate synthase in Nicotiana benthamiana results in production of miltiradiene, while coexpression with Isodon rubescens gene TPS2, encoding ent-copalyl diphosphate synthase, does not lead to product formation; Isodon rubescens [Pelot 2017]
- expressed in Saccharomyces cerevisiae; Salvia miltiorrhiza [Zhou 2012, Sugai 2011]
- expression in Escherichia coli and Saccharomyces cerevisiae; Salvia miltiorrhiza [Dai 2012]
- gene KSL, DNA and amino acid sequence determination and analysis, phylogenetic analysis, real-time PCR enzyme expression analysis, recombinant expression of HA-His-tandem-tagged enzyme in Escherichia coli strain BL21-CodonPlus (DE3)-RIL, functional transient recombinant coexpression of Salvia fruticosa (+)-copalyl diphosphate sythase (SfCPS) and Salvia fruticosa ent-kaurene synthase-like (SfKSL) in Nicotiana benthamiana via transfection by Agrobacterium tumefaciens leading to production of miltiradiene in planta, NMR product analysis; Salvia fruticosa [Bozic 2015]
- gene SKL1, DNA and amino acid sequence determination and analysis, sequence comparisons, phylogenetic analysis and tree, RoKSL1 and RoKSL2 cluster into a discrete clade, together with other KSL proteins from the Lamiaceae and Solanaceae (NtABS, ShSBS and SlPHS). Functional recombinant expression in Saccharomyces cerevisiae strain AM113, and transient coexpression of RoSKL1 and RoSKL2 in Nicotiana benthamiana leaves; Salvia rosmarinus [Brueckner 2014b]
- gene SKL2, DNA and amino acid sequence determination and analysis, sequence comparisons, phylogenetic analysis and tree, RoKSL1 and RoKSL2 cluster into a discrete clade, together with other KSL proteins from the Lamiaceae and Solanaceae (NtABS, ShSBS and SlPHS). Functional recombinant expression in Saccharomyces cerevisiae strain AM113, and transient coexpression of RoSKL1 and RoSKL2 in Nicotiana benthamiana leaves; Salvia rosmarinus [Brueckner 2014b]
- gene TwTPS27, sequence comparisons and phylogenetic analysis; Tripterygium wilfordii [Hansen 2017]
- TwTPS27v2, phylogenetic analysis and tree, coexpression of TwTPS27v2 with either copalyl diphosphate synthases TwTPS7v2 or TwTPS9v2 in appropriately engineered Saccharomyces cerevisiae strain, or recombinant coexpression in Escherichia coli, the combination with TwTPS7v2 produces miltiradiene, recombinant expression oof GFP-tagged enzyme TwTPS27v2 in Nicotiana benthamiana chloroplasts, quantitative RT-PCR expression analysis; Tripterygium wilfordii [Su 2018]

Purification:
- recombinant HA-His-tandem-tagged enzyme from Escherichia coli strain BL21-CodonPlus (DE3)-RIL by nickel affinity chromatography; Salvia fruticosa [Bozic 2015]

Application:
- synthesis (expression of copalyl diphosphate synthase and miltiradiene synthase in Saccharomyces cerevisiae, results in production of 4.2 mg/l miltiradiene. Miltiradiene production increases to 8.8 mg/l by improving supply of geranylgeranyl diphosphate by over-expression of a fusion gene of farnesyl diphosphate synthase ERG20 and endogenous geranylgeranyl diphosphate synthase BTS1 together with a heterologous geranylgeranyl diphosphate synthase from Sulfolobus acidocaldarius. Combinatorial overexpression of truncated 3-hydroxyl-3-methylglutaryl-CoA reductase with a mutated global regulatory factor upc2.1 and ERG20-BTS1-geranylgeranyl diphosphate synthase genes has synergetic effects on miltiradiene production, increasing titer to 61.8 mg/l. In fed-batch fermentation 488 mg/l miltiradiene can be produced); Salvia miltiorrhiza [Dai 2012]

Names used:
- ent-kaurene synthase-like; Salvia fruticosa [Bozic 2015]
- IrTPS4; Isodon rubescens [Pelot 2017]
- kaurene synthase-like; Salvia miltiorrhiza [Zhou 2012, Sugai 2011, Gao 2009]
- kaurene synthase-like 1; Salvia rosmarinus [Brueckner 2014a]
- kaurene synthase-like 2; Salvia rosmarinus [Brueckner 2014a]
- KSL; Salvia miltiorrhiza, Salvia fruticosa [Zhou 2012, Sugai 2011, Gao 2009, Bozic 2015]
- KSL1; Salvia rosmarinus [Brueckner 2014a]
- KSL2; Salvia rosmarinus [Brueckner 2014a]
- RoSKL1; Salvia rosmarinus [Brueckner 2014b]
- RoSKL2; Salvia rosmarinus [Brueckner 2014b]
- SfKSL; Salvia fruticosa [Bozic 2015]
- TPS4; Isodon rubescens [Pelot 2017]
- TwTPS27v2; Tripterygium wilfordii [Hansen 2017, Su 2018]

References:
[Zhou 2012] Zhou, Y.J.; Gao, W.; Rong, Q.; Jin, G.; Chu, H.; Liu, W.; Yang, W.; Zhu, Z.; Li, G.; Zhu, G.; Huang, L.; Zhao, Z.K. Modular pathway engineering of diterpenoid synthases and the mevalonic acid pathway for miltiradiene production (2012), J. Am. Chem. Soc., 134, 3234-3241.
[Sugai 2011] Sugai, Y.; Ueno, Y.; Hayashi, K.; Oogami, S.; Toyomasu, T.; Matsumoto, S.; Natsume, M.; Nozaki, H.; Kawaide, H. Enzymatic (13)C labeling and multidimensional NMR analysis of miltiradiene synthesized by bifunctional diterpene cyclase in Selaginella moellendorffii (2011), J. Biol. Chem., 286, 42840-42847.
[Gao 2009] Gao, W.; Hillwig, M.; Huango, L.; Cui, G.; Wang, X.; Kong, J.; Yang, B.; Peters, R. A functional genomics approach to tanshinone biosynthesis provides stereochemical insights (2009), Org. Lett., 11, 5170-5173.
[Dai 2012] Dai, Z.; Liu, Y.; Huang, L.; Zhang, X. Production of miltiradiene by metabolically engineered Saccharomyces cerevisiae (2012), Biotechnol. Bioeng., 109, 2845-2853.
[Brueckner 2014a] Brueckner, K.; Bozic, D.; Manzano, D.; Papaefthimiou, D.; Pateraki, I.; Scheler, U.; Ferrer, A.; de Vos, R.C.; Kanellis, A.K.; Tissier, A. Characterization of two genes for the biosynthesis of abietane-type diterpenes in rosemary (Rosmarinus officinalis) glandular trichomes (2014), Phytochemistry, 101, 52-64.
[Brueckner 2014b] Brueckner, K.; Bozic, D.; Manzano, D.; Papaefthimiou, D.; Pateraki, I.; Scheler, U.; Ferrer, A.; de Vos, R.C.; Kanellis, A.K.; Tissier, A. Characterization of two genes for the biosynthesis of abietane-type diterpenes in rosemary (Rosmarinus officinalis) glandular trichomes (2014), Phytochemistry, 101, 52-64 .
[Pelot 2017] Pelot, K.A.; Hagelthorn, D.M.; Addison, J.B.; Zerbe, P. Biosynthesis of the oxygenated diterpene nezukol in the medicinal plant Isodon rubescens is catalyzed by a pair of diterpene synthases (2017), PLoS ONE, 12, e0176507 .
[Hansen 2017] Hansen, N.L.; Heskes, A.M.; Hamberger, B.; Olsen, C.E.; Hallstroem, B.M.; Andersen-Ranberg, J.; Hamberger, B. The terpene synthase gene family in Tripterygium wilfordii harbors a labdane-type diterpene synthase among the monoterpene synthase TPS-b subfamily (2017), Plant J., 89, 429-441 .
[Su 2018] Su, P.; Guan, H.; Zhao, Y.; Tong, Y.; Xu, M.; Zhang, Y.; Hu, T.; Yang, J.; Cheng, Q.; Gao, L.; Liu, Y.; Zhou, J.; Peters, R.J.; Huang, L.; Gao, W. Identification and functional characterization of diterpene synthases for triptolide biosynthesis from Tripterygium wilfordii (2018), Plant J., 93, 50-65 .
[Bozic 2015] Bozic, D.; Papaefthimiou, D.; Brueckner, K.; de Vos, R.C.; Tsoleridis, C.A.; Katsarou, D.; Papanikolaou, A.; Pateraki, I.; Chatzopoulou, F.M.; Dimitriadou, E.; Kostas, S.; Manzano, D.; Scheler, U.; Ferrer, A.; Tissier, A.; Makris, A.M.; Kampranis, S.C.; Kanellis, A.K. Towards elucidating carnosic acid biosynthesis in Lamiaceae Functional characterization of the three first steps of the pathway in Salvia fruticosa and Rosmarinus officinalis (2015), PLoS ONE, 10, e0124106 .